Possible Homo sapiens genes, matched automatically to the figure's text: DDX28, RBM4, EIF4G3

Caption: Model of HIF-2α regulation via DDX28. (A) DDX28 binds to and sequesters a pool of HIF-2α, suppressing HIF-2α’s ability to activate eIF4E2 5′ cap binding to transcripts harboring RNA hypoxia response elements (rHREs) in their 3′ UTRs, such as the HIF-2α mRNA itself. The remaining free cytoplasmic pool of HIF-2α, along with the binding of known interactors (eIF4G3, eIF4A, and RBM4), activates eIF4E2-dependent translation. (B) Very low levels of DDX28 as observed in many cancers or RNAi-mediated silencing in hypoxia frees up more HIF-2α to hyperactivate eIF4E2-directed translation above the levels observed in hypoxia. We propose that DDX28 may be a hypoxic tumor suppressor that restrains the HIF-2α/eIF4E2 oncogenic pathway.
Paper: DEAD Box Protein Family Member DDX28 Is a Negative Regulator of Hypoxia-Inducible Factor 2α- and Eukaryotic Initiation Factor 4E2-Directed Hypoxic Translation. Sonia L. Evagelou, et al. Mol Cell Biol. 2020 Mar;40(6):e00610-19. PMC7048264, F7
Pathway figure: HIF-2A regulation via DDX28
